Relations of Homo sapiens CCNT1 in Comparative Toxicogenomics Database, through Pathway Commons
Gene-to-gene relations here were derived automatically, often by joining two papers through a shared chemical. They need not mean that one gene acts on the other.

CCNT1 has its expression controlled by PPARA [PMID 19710929].
CCNT1 is affected by 17beta-estradiol [PMID 23019147]; 4-hydroxynon-2-enal [PMID 12419474]; Resveratrol [PMID 23557933]; Zinc deficiency [PMID 18356318]; aflatoxin B1 [PMID 27153756]; all-trans-retinoic acid [PMID 15753651]; amiodarone [PMID 19774075]; benzo[a]pyrene [PMID 27901495]; benzo[a]pyrene diol epoxide I [PMID 26238291]; beryllium sulfate [PMID 35679967]; cadmium atom [PMID 35301059]; cisplatin [PMID 27392435]; coumarin [PMID 35688186]; cyclosporin A [PMID 25562108]; deferasirox [PMID 17631934]; doxorubicin [PMID 29803840]; entinostat [PMID 27188386]; hydrogen peroxide [PMID 12419474]; mercury dichloride [PMID 27188386]; pirinixic acid [PMID 19710929]; ribonucleotide; thimerosal [PMID 27188386]; trichostatin A [PMID 24935251]; urethane [PMID 28818685]; valproic acid [PMID 23179753].
CCNT1 is affected by vorinostat [PMID 27188386].
CCNT1 is in a complex with CDK9 [PMID 9499409, 10574912, 10733565, 10866664, 10983978, 11145967 and 14 more].